The Cell-penetrating Amphipathic Peptide, Pep-1 (Pep-1) Family (TC 1.D.164)
============================================================

Transporter Classification Database family. Class 1: Channels/Pores; subclass 1.D: Non-Ribosomally Synthesized Channels.

The Cell-penetrating Amphipathic Peptide, Pep-1 (Pep-1) Family Pep-1 delivers proteins and peptides into mammalian cells (Deshayes et al. 2004). It is an amphipathic peptide of 21 residues, which was designed on the basis of a protein-interacting domain associated with a nuclear localization sequence, separated by a linker. This peptide carrier constitutes a tool for the delivery of active proteins and peptides, both in cultured cells and in vivo, without requiring covalent coupling. Deshayes et al. 2004 examined the conformational states of Pep-1 in its free form and complexed with a cargo peptide and investigated their ability to interact with phospholipids and the structural consequences of these interactions. From the conformational point of view, Pep-1 behaves differently from other similarly designed cell-penetrating peptides. CD analysis revealed a transition from a nonstructured to a helical conformation upon increase of the concentration. Determination of the structure by NMR showed that in water, its alpha-helical domain extends from residues 4-13. CD and FTIR indicated that Pep-1 adopts a helical conformation in the presence of phospholipids. Adsorption measurements performed at the air-water interface were consistent with the helical form. Pep-1 does not undergo conformational changes upon formation of a particle with a cargo peptide. A partial conformational transition occurs when the complex encounters phospholipids. Deshayes et al. 2004 proposed that the membrane crossing process involves formation of a transient transmembrane pore-like structure. Conformational change of Pep-1 is not associated with complexation with its cargo but is induced upon association with the cell membrane.